Regulon: SO3393 regulon
Species: Shewanella putrefaciens CN-32
Database: RegPrecise 3
Biological process: Drug resistance
Regulator family: TetR
Regulator locus tag: Sputcn32_2721
Regulog: SO3393 - Shewanellaceae
Regulator type: Transcription factor
Regulation mode: repressor
Size: 2 genes in 2 operons
Method: comparative genomics reconstruction; positions are relative to the first gene's start codon

Regulated operons:
- SO3392. Sites: TTTTGAACAAACATTCAAAA at -85 (score 5.5); ACTTGAATGTTCATTCAAAT at -61 (score 5.4); TCTTGAATGCACATTCAAGA at -34 (score 7.2). Genes: SO3392 (Sputcn32_2720): NADH-dependent flavin oxidoreductase, Oye family.
- SO3393. Sites: TCTTGAATGTGCATTCAAGA at -119 (score 7.2); ATTTGAATGAACATTCAAGT at -92 (score 5.4); TTTTGAATGTTTGTTCAAAA at -68 (score 5.5). Genes: SO3393 (Sputcn32_2721): Transcriptional regulator, TetR family.
